MNXR160740: Phosphatidylinositol-4-phosphate 5-kinase (16:0/16:1(9Z))

Reaction: 1-Phosphatidyl-1D-myo-inositol 4,5-bisphosphate(16:0/16:1(9Z)) (MNXM1093647) + ADP (MNXM40333) = 1-Phosphatidyl-1D-myo-inositol 4-phosphate(16:0/16:1(9Z)) (MNXM1093665) + ATP (MNXM3)
Not balanced or not checked.

The same reaction in each source database:
- BiGG PI4P5K_PALM_HDE_c (Phosphatidylinositol-4-phosphate 5-kinase (16:0/16:1(9Z))): ADP C10H12N5O10P2 + H+ + 1-Phosphatidyl-1D-myo-inositol 4,5-bisphosphate(16:0/16:1(9Z)) = ATP C10H12N5O13P3 + 1-Phosphatidyl-1D-myo-inositol 4-phosphate(16:0/16:1(9Z))
